KRT8P31 (Homo sapiens): relations recorded in Comparative Toxicogenomics Database

KRT8P31 is affected by S-(1,2-dichlorovinyl)-L-cysteine [PMID 35811015]; lipopolysaccharide [PMID 35811015].